HLA-DMA: pathway-derived functional interactions
Reactome functional interaction network. Organism: Homo sapiens.

- HLA-DMA is acted on by [catalysis] LCK.
- HLA-DMA is functionally linked, without direction, to [same complex, shared input] CD247, CD3D, CD3E, CD3G, HLA-DPA1, HLA-DPB1, HLA-DQA1, HLA-DQA2, HLA-DQB1, HLA-DQB2, HLA-DRA, HLA-DRB1, HLA-DRB3, HLA-DRB4, HLA-DRB5.
- HLA-DMA is functionally linked, without direction, to [same complex] HLA-DMB, HLA-DOA, HLA-DOB.
- HLA-DMA is functionally linked, without direction, to [shared input] CD74, ZAP70.